Pathway figure: Skeletal muscle as an endocrine organ: PGC-1A, myokines and exercise
Paper: Skeletal muscle as an endocrine organ: PGC-1α, myokines and exercise. Svenia Schnyder, et al. Bone. ;80:115-125. PMC4657151, F1
Text mining of the figure suggests these Homo sapiens genes: SIRT1, SIRT3, MTOR
Text mining of the figure suggests these Mus musculus genes: Sirt1, Sirt3, Mtor

Caption: Every major signaling pathway that is activated in a contracting muscle fiber during and after endurance training converges on PGC-1α by modulating PGC-1α gene expression and/or post-translational modifications of the PGC-1α protein. As a consequence, PGC-1α in turn coordinates the transcriptional network that controls the biological program of exercise-induced muscle remodeling.
